Copper
Rodentia, Comparative Toxicogenomics Database, MeSH D003300

Copper deficiency results in decreased expression of protein:
- CP (PMID 21355016)

Copper results in increased activity of protein:
- PRNP (PMID 22307640)
